Pathway figure: Simplified models depicting rapid estrogen receptor signaling (left) and classical nuclear pathway (right)
Paper: Estrogen Receptors, the Hippocampus, and Memory. Linda A. Bean, et al. Neuroscientist. 2014 Oct;20(5):534-545. PMC4317255, F2

Caption: Simplified models depicting rapid estrogen receptor signaling (left) and classical nuclear pathway (right). (A) In the rapid estrogen receptor signaling pathway, estrogen activates membrane associated estrogen receptors and associated G-protein coupled receptors to induce intracellular signaling cascades, which rapidly influence neuronal physiology or lead to the phosphorylation of the estrogen receptor-alpha (ERα) or CREB proteins. (B) In the classical pathway, estrogen binds to an inactive ERα or ERβ within the cytoplasm or the nucleus of the cell. The activated estrogen receptor monomer forms a dimer with another activated estrogen receptor monomer to create either a homodimer or a heterodimer, which then binds to an estrogen response element (ERE) within the DNA, along with other co-regulator proteins (not shown) to modify transcription of target genes. Note that ERα homodimers exhibit increased transcription relative to estrogen receptor heterodimers or ERβ homodimers because of ERβ acting as a negative regulator of ERα-mediated transcription.
